Pathway figure: In the TME, lactate polarizes TAMs to the M2 phenotype through histone lactylation
Paper: Effects of lactylation on the hallmarks of cancer (Review). Yujie Fan, et al. Oncol Lett. 2025 Nov;30(5). PMC12400795, F1
Possible Homo sapiens genes, matched automatically to the figure's text: FOXP3, PCSK9, MIF, HDAC3, HDAC2, HDAC1

Caption: In the TME, lactate polarizes TAMs to the M2 phenotype through histone lactylation. Lactate-treated Th17 cells markedly reduce IL-17A and upregulate Foxp3. The high-energy metabolites (such as lactate and pyruvate) produced by CAFs via aerobic glycolysis are translocated into adjacent epithelial cancer cells. DL can promote the transformation of M2 to M1 macrophages by regulating the lactylation of macrophages, specifically through the inhibition of the PI3K/Akt pathway and the activation of the NF-κB pathway. PCSK9 affect the polarization of TAMs in colon cancer by regulating MIF and lactate levels. Higher glycolysis, hypoxia and the Warburg effect elevate lactate levels and promote tumor growth, evasion and metastasis. In cancer cells, lactate produced from glucose and exogenous lactate is further metabolized to produce lactyl-CoA, which can enter and exit the nucleus. p300, as a writer of lactylations, can add lactyl groups to lysine residues of histones or non-histone proteins to form lactylations, while erasers HDAC1-3 remove lactate modification motifs from histones or non-histone proteins and restore them to their original state. MIF, macrophage migration inhibitory factor; DL, D-lactic acid; TCA cycle, tricarboxylic acid cycle; TME, tumor microenvironment; PDH, pyruvate dehydrogenase; LDH, lactate dehydrogenase; PCSK9, proprotein convertase subtilisin/kexin type 9; CAFs, cancer-associated fibroblasts; TAMs, tumor-associated macrophages; HDAC, histone deacetylase
